argininosuccinate synthase
Rhea reaction RHEA:10932 (part 2 of 3)

- Ehrlichia ruminantium (strain Welgevonden): argG, Argininosuccinate synthase (Q5HBF2; by sequence model)
- Endomicrobium trichonymphae: argG, Argininosuccinate synthase (B1H0L3; by sequence model)
- Enterobacter sp. (strain 638): argG, Argininosuccinate synthase (A4WEY6; by sequence model)
- Erwinia tasmaniensis (strain DSM 17950 / CFBP 7177 / CIP 109463 / NCPPB 4357 / Et1/99): argG, Argininosuccinate synthase (B2VGA8; by sequence model)
- Erythrobacter litoralis (strain HTCC2594): argG, Argininosuccinate synthase (Q2N9H9; by sequence model)
- Escherichia coli (strain 55989 / EAEC): argG, Argininosuccinate synthase (B7LHN6; by sequence model)
- Escherichia coli (strain ATCC 8739 / DSM 1576 / NBRC 3972 / NCIMB 8545 / WDCM 00012 / Crooks): argG, Argininosuccinate synthase (B1IQV0; by sequence model)
- Escherichia coli (strain K12 / DH10B): argG, Argininosuccinate synthase (B1XGY3; by sequence model)
- Escherichia coli (strain K12 / MC4100 / BW2952): argG, Argininosuccinate synthase (C4ZSR2; by sequence model)
- Escherichia coli (strain K12): argG, Argininosuccinate synthase (P0A6E4)
- Escherichia coli (strain SE11): argG, Argininosuccinate synthase (B6I1P6; by sequence model)
- Escherichia coli (strain SMS-3-5 / SECEC): argG, Argininosuccinate synthase (B1LFS3; by sequence model)
- Escherichia coli (strain UTI89 / UPEC): argG, Argininosuccinate synthase (Q1R6G5; by sequence model)
- Escherichia coli O127:H6 (strain E2348/69 / EPEC): argG, Argininosuccinate synthase (B7UJ66; by sequence model)
- Escherichia coli O139:H28 (strain E24377A / ETEC): argG, Argininosuccinate synthase (A7ZS69; by sequence model)
- Escherichia coli O157:H7: argG, Argininosuccinate synthase (Q8X9M0)
- Escherichia coli O157:H7 (strain EC4115 / EHEC): argG, Argininosuccinate synthase (B5YS62; by sequence model)
- Escherichia coli O17:K52:H18 (strain UMN026 / ExPEC): argG, Argininosuccinate synthase (B7NDF7; by sequence model)
- Escherichia coli O1:K1 / APEC: argG, Argininosuccinate synthase (A1AG76; by sequence model)
- Escherichia coli O45:K1 (strain S88 / ExPEC): argG, Argininosuccinate synthase (B7MB92; by sequence model)
- Escherichia coli O6:H1 (strain CFT073 / ATCC 700928 / UPEC): argG, Argininosuccinate synthase (P0A6E5)
- Escherichia coli O6:K15:H31 (strain 536 / UPEC): argG, Argininosuccinate synthase (Q0TCT8; by sequence model)
- Escherichia coli O7:K1 (strain IAI39 / ExPEC): argG, Argininosuccinate synthase (B7NKP0; by sequence model)
- Escherichia coli O8 (strain IAI1): argG, Argininosuccinate synthase (B7M079; by sequence model)
- Escherichia coli O81 (strain ED1a): argG, Argininosuccinate synthase (B7N0V6; by sequence model)
- Escherichia coli O9:H4 (strain HS): argG, Argininosuccinate synthase (A8A4Y7; by sequence model)
- Escherichia fergusonii (strain ATCC 35469 / DSM 13698 / CCUG 18766 / IAM 14443 / JCM 21226 / LMG 7866 / NBRC 102419 / NCTC 12128 / CDC 0568-73): argG, Argininosuccinate synthase (B7LR40; by sequence model)
- Exiguobacterium artemiae (strain DSM 17290 / CCUG 55495 / CIP 109462 / JCM 13490 / 255-15) (Exiguobacterium sibiricum): argG, Argininosuccinate synthase (B1YJ35; by sequence model)
- Frankia alni (strain DSM 45986 / CECT 9034 / ACN14a): argG, Argininosuccinate synthase (Q0RFB2; by sequence model)
- Frankia casuarinae (strain DSM 45818 / CECT 9043 / HFP020203 / CcI3): argG, Argininosuccinate synthase (Q2J866; by sequence model)
- Gallus gallus (Chicken): ASS1, Argininosuccinate synthase (Q5ZJ23; by similarity)
- Gemmatimonas aurantiaca (strain DSM 14586 / JCM 11422 / NBRC 100505 / T-27): argG, Argininosuccinate synthase (C1A3S5; by sequence model)
- Geobacillus kaustophilus (strain HTA426): argG, Argininosuccinate synthase (Q5KW94; by sequence model)
- Geobacillus sp. (strain WCH70): argG, Argininosuccinate synthase (C5D679; by sequence model)
- Geobacillus thermodenitrificans (strain NG80-2): argG, Argininosuccinate synthase (A4IRS3; by sequence model)
- Geobacter metallireducens (strain ATCC 53774 / DSM 7210 / GS-15): argG, Argininosuccinate synthase (Q39Z72; by sequence model)
- Geobacter sp. (strain M21): argG, Argininosuccinate synthase (C6E6Y6; by sequence model)
- Geobacter sulfurreducens (strain ATCC 51573 / DSM 12127 / PCA): argG, Argininosuccinate synthase (P61523; by sequence model)
- Geotalea daltonii (strain DSM 22248 / JCM 15807 / FRC-32) (Geobacter daltonii): argG, Argininosuccinate synthase (B9M374; by sequence model)
- Geotalea uraniireducens (strain Rf4) (Geobacter uraniireducens): argG, Argininosuccinate synthase (A5GDA4; by sequence model)
- Gloeobacter violaceus (strain ATCC 29082 / PCC 7421): argG, Argininosuccinate synthase (Q7NCP5; by sequence model)
- Gluconacetobacter diazotrophicus (strain ATCC 49037 / DSM 5601 / CCUG 37298 / CIP 103539 / LMG 7603 / PAl5): argG, Argininosuccinate synthase (A9HIQ4; by sequence model)
- Gluconobacter oxydans (strain 621H) (Gluconobacter suboxydans): argG, Argininosuccinate synthase (Q5FUA8; by sequence model)
- Granulibacter bethesdensis (strain ATCC BAA-1260 / CGDNIH1): argG, Argininosuccinate synthase (Q0BVJ1; by sequence model)
- Haemophilus influenzae (strain 86-028NP): argG, Argininosuccinate synthase (Q4QJM0; by sequence model)
- Haemophilus influenzae (strain ATCC 51907 / DSM 11121 / KW20 / Rd): argG, Argininosuccinate synthase (P44315)
- Haemophilus influenzae (strain PittEE): argG, Argininosuccinate synthase (A5UBF3; by sequence model)
- Haemophilus influenzae (strain PittGG): argG, Argininosuccinate synthase (A5UFF8; by sequence model)
- Hahella chejuensis (strain KCTC 2396): argG, Argininosuccinate synthase (Q2SCE5; by sequence model)
- Halalkalibacterium halodurans (strain ATCC BAA-125 / DSM 18197 / FERM 7344 / JCM 9153 / C-125) (Bacillus halodurans): argG, Argininosuccinate synthase (Q9K820; by sequence model)
- Haloarcula marismortui (strain ATCC 43049 / DSM 3752 / JCM 8966 / VKM B-1809) (Halobacterium marismortui): argG, Argininosuccinate synthase (Q5UZ46; by sequence model)
- Halobacterium salinarum (strain ATCC 700922 / JCM 11081 / NRC-1) (Halobacterium halobium): argG, Argininosuccinate synthase (Q9HMQ2; by sequence model)
- Haloquadratum walsbyi (strain DSM 16790 / HBSQ001): argG, Argininosuccinate synthase (Q18E36; by sequence model)
- Halorhodospira halophila (strain DSM 244 / SL1) (Ectothiorhodospira halophila (strain DSM 244 / SL1)): argG, Argininosuccinate synthase (A1WUZ5; by sequence model)
- Helicobacter hepaticus (strain ATCC 51449 / 3B1): argG, Argininosuccinate synthase (Q7VGU9; by sequence model)
- Heliobacterium mobile (Heliobacillus mobilis): argG, Argininosuccinate synthase (Q8GDU2; by sequence model)
- Herminiimonas arsenicoxydans: argG, Argininosuccinate synthase (A4G3H1; by sequence model)
- Histophilus somni (strain 129Pt) (Haemophilus somnus): argG, Argininosuccinate synthase (Q0I4M1; by sequence model)
- Histophilus somni (strain 2336) (Haemophilus somnus): argG, Argininosuccinate synthase (B0UW58; by sequence model)
- Hydrogenovibrio crunogenus (strain DSM 25203 / XCL-2) (Thiomicrospira crunogena): argG, Argininosuccinate synthase (Q31H63; by sequence model)
- Hyperthermus butylicus (strain DSM 5456 / JCM 9403 / PLM1-5): argG, Argininosuccinate synthase (A2BJL6; by sequence model)
- Hyphomonas neptunium (strain ATCC 15444): argG, Argininosuccinate synthase (Q0BWI1; by sequence model)
- Idiomarina loihiensis (strain ATCC BAA-735 / DSM 15497 / L2-TR): argG, Argininosuccinate synthase (Q5QWZ9; by sequence model)
- Ignicoccus hospitalis (strain KIN4/I / DSM 18386 / JCM 14125): argG, Argininosuccinate synthase (A8AA65; by sequence model)
- Jannaschia sp. (strain CCS1): argG, Argininosuccinate synthase (Q28WC8; by sequence model)
- Janthinobacterium sp. (strain Marseille) (Minibacterium massiliensis): argG, Argininosuccinate synthase (A6SW90; by sequence model)
- Kineococcus radiotolerans (strain ATCC BAA-149 / DSM 14245 / SRS30216): argG, Argininosuccinate synthase (A6W614; by sequence model)
- Klebsiella pneumoniae subsp. pneumoniae (strain ATCC 700721 / MGH 78578): argG, Argininosuccinate synthase (A6TEJ0; by sequence model)
- Klebsiella variicola (strain 342) (Klebsiella pneumoniae): argG, Argininosuccinate synthase (B5XSX1; by sequence model)
- Kocuria rhizophila (strain ATCC 9341 / DSM 348 / NBRC 103217 / DC2201): argG, Argininosuccinate synthase (B2GKD7; by sequence model)
- Koribacter versatilis (strain Ellin345): argG, Argininosuccinate synthase (Q1IIZ2; by sequence model)
- Lachnoclostridium phytofermentans (strain ATCC 700394 / DSM 18823 / ISDg) (Clostridium phytofermentans): argG, Argininosuccinate synthase (A9KHL4; by sequence model)
- Lachnospira eligens (strain ATCC 27750 / DSM 3376 / VPI C15-48 / C15-B4) (Eubacterium eligens): argG, Argininosuccinate synthase (C4Z4C1; by sequence model)
- Lacticaseibacillus paracasei (strain ATCC 334 / BCRC 17002 / CCUG 31169 / CIP 107868 / KCTC 3260 / NRRL B-441) (Lactobacillus paracasei): argG, Argininosuccinate synthase (Q033U7; by sequence model)
- Lactiplantibacillus plantarum (strain ATCC BAA-793 / NCIMB 8826 / WCFS1) (Lactobacillus plantarum): argG, Argininosuccinate synthase (P59603; by sequence model)
- Lactococcus lactis subsp. cremoris (strain MG1363): argG, Argininosuccinate synthase (Q59491; by sequence model)
- Lactococcus lactis subsp. cremoris (strain SK11): argG, Argininosuccinate synthase (Q032X6; by sequence model)
- Lactococcus lactis subsp. lactis (strain IL1403) (Streptococcus lactis): argG, Argininosuccinate synthase (P57799; by sequence model)
- Laribacter hongkongensis (strain HLHK9): argG, Argininosuccinate synthase (C1D9Q4; by sequence model)
- Lawsonia intracellularis (strain PHE/MN1-00): argG, Argininosuccinate synthase (Q1MQL7; by sequence model)
- Legionella pneumophila (strain Corby): argG, Argininosuccinate synthase (A5IHA3; by sequence model)
- Legionella pneumophila (strain Lens): argG, Argininosuccinate synthase (Q5WZ50; by sequence model)
- Legionella pneumophila (strain Paris): argG, Argininosuccinate synthase (Q5X7P9; by sequence model)
- Legionella pneumophila subsp. pneumophila (strain Philadelphia 1 / ATCC 33152 / DSM 7513): argG, Argininosuccinate synthase (Q5ZY78; by sequence model)
- Leifsonia xyli subsp. xyli (strain CTCB07): argG, Argininosuccinate synthase (Q6ACL1; by sequence model)
- Leptospira biflexa serovar Patoc (strain Patoc 1 / ATCC 23582 / Paris): argG, Argininosuccinate synthase (B0SJR2; by sequence model)
- Leptospira biflexa serovar Patoc (strain Patoc 1 / Ames): argG, Argininosuccinate synthase (B0S9J6; by sequence model)
- Leptospira borgpetersenii serovar Hardjo-bovis (strain JB197): argG, Argininosuccinate synthase (Q04P84; by sequence model)
- Leptospira borgpetersenii serovar Hardjo-bovis (strain L550): argG, Argininosuccinate synthase (Q056F0; by sequence model)
- Leptospira interrogans serogroup Icterohaemorrhagiae serovar Lai (strain 56601): argG, Argininosuccinate synthase (Q8EYP7; by sequence model)
- Leptospira interrogans serogroup Icterohaemorrhagiae serovar copenhageni (strain Fiocruz L1-130): argG, Argininosuccinate synthase (P61524; by sequence model)
- Leuconostoc citreum (strain KM20): argG, Argininosuccinate synthase (B1MZP4; by sequence model)
- Leuconostoc mesenteroides subsp. mesenteroides (strain ATCC 8293 / DSM 20343 / BCRC 11652 / CCM 1803 / JCM 6124 / NCDO 523 / NBRC 100496 / NCIMB 8023 / NCTC 12954 / NRRL B-1118 / 37Y): argG, Argininosuccinate synthase (Q03W70; by sequence model)
- Ligilactobacillus salivarius (strain UCC118) (Lactobacillus salivarius): argG, Argininosuccinate synthase (Q1WV65; by sequence model)
- Limosilactobacillus reuteri (strain DSM 20016) (Lactobacillus reuteri): argG, Argininosuccinate synthase (A5VJH1; by sequence model)
- Limosilactobacillus reuteri subsp. reuteri (strain JCM 1112) (Lactobacillus reuteri): argG, Argininosuccinate synthase (B2G6Y6; by sequence model)
- Listeria innocua serovar 6a (strain ATCC BAA-680 / CLIP 11262): argG, Argininosuccinate synthase (Q929S9; by sequence model)
- Listeria monocytogenes serotype 4a (strain HCC23): argG, Argininosuccinate synthase (B8DH28; by sequence model)
- Listeria monocytogenes serotype 4b (strain CLIP80459): argG, Argininosuccinate synthase (C1KX43; by sequence model)
- Listeria monocytogenes serotype 4b (strain F2365): argG, Argininosuccinate synthase (Q71XS4; by sequence model)
- Listeria monocytogenes serovar 1/2a (strain ATCC BAA-679 / EGD-e): argG, Argininosuccinate synthase (Q8Y5H2; by sequence model)
- Listeria welshimeri serovar 6b (strain ATCC 35897 / DSM 20650 / CCUG 15529 / CIP 8149 / NCTC 11857 / SLCC 5334 / V8): argG, Argininosuccinate synthase (A0AKJ7; by sequence model)
- Magnetococcus marinus (strain ATCC BAA-1437 / JCM 17883 / MC-1): argG, Argininosuccinate synthase (A0LE34; by sequence model)
- Mannheimia succiniciproducens (strain KCTC 0769BP / MBEL55E): argG, Argininosuccinate synthase (Q65SH4; by sequence model)
- Maricaulis maris (strain MCS10) (Caulobacter maris): argG, Argininosuccinate synthase (Q0AKJ6; by sequence model)
- Marinobacter nauticus (strain ATCC 700491 / DSM 11845 / VT8) (Marinobacter aquaeolei): argG, Argininosuccinate synthase (A1U3U4; by sequence model)
- Marinomonas sp. (strain MWYL1): argG, Argininosuccinate synthase (A6VVI2; by sequence model)
- Mesorhizobium japonicum (strain LMG 29417 / CECT 9101 / MAFF 303099) (Mesorhizobium loti (strain MAFF 303099)): argG, Argininosuccinate synthase (Q98E81; by sequence model)
- Metallosphaera sedula (strain ATCC 51363 / DSM 5348 / JCM 9185 / NBRC 15509 / TH2): argG, Argininosuccinate synthase (A4YI75; by sequence model)
- Methanocaldococcus jannaschii (strain ATCC 43067 / DSM 2661 / JAL-1 / JCM 10045 / NBRC 100440) (Methanococcus jannaschii): argG, Argininosuccinate synthase (Q60174; by sequence model)
- Methanococcoides burtonii (strain DSM 6242 / NBRC 107633 / OCM 468 / ACE-M): argG, Argininosuccinate synthase (Q12XK3; by sequence model)
- Methanococcus maripaludis (strain DSM 14266 / JCM 13030 / NBRC 101832 / S2 / LL): argG, Argininosuccinate synthase (P61527; by sequence model)
- Methanococcus vannielii: argG, Argininosuccinate synthase (P13256; by sequence model)
- Methanopyrus kandleri (strain AV19 / DSM 6324 / JCM 9639 / NBRC 100938): argG, Argininosuccinate synthase (Q8TWU0; by sequence model)
- Methanosarcina acetivorans (strain ATCC 35395 / DSM 2834 / JCM 12185 / C2A): argG, Argininosuccinate synthase (Q8TNY5; by sequence model)
- Methanosarcina barkeri: argG, Argininosuccinate synthase (P13257; by sequence model)
- Methanosarcina barkeri (strain Fusaro / DSM 804): argG, Argininosuccinate synthase (Q469Z8; by sequence model)
- Methanosarcina mazei (strain ATCC BAA-159 / DSM 3647 / Goe1 / Go1 / JCM 11833 / OCM 88) (Methanosarcina frisia): argG, Argininosuccinate synthase (Q8Q0U5; by sequence model)
- Methanosphaera stadtmanae (strain ATCC 43021 / DSM 3091 / JCM 11832 / MCB-3): argG, Argininosuccinate synthase (Q2NEC4; by sequence model)
- Methanospirillum hungatei JF-1 (strain ATCC 27890 / DSM 864 / NBRC 100397 / JF-1): argG, Argininosuccinate synthase (Q2FLD8; by sequence model)
- Methanothermobacter thermautotrophicus (strain ATCC 29096 / DSM 1053 / JCM 10044 / NBRC 100330 / Delta H) (Methanobacterium thermoautotrophicum): argG, Argininosuccinate synthase (O27322; by sequence model)
- Methylibium petroleiphilum (strain ATCC BAA-1232 / LMG 22953 / PM1): argG, Argininosuccinate synthase (A2SK99; by sequence model)
- Methylobacillus flagellatus (strain ATCC 51484 / DSM 6875 / VKM B-1610 / KT): argG, Argininosuccinate synthase (Q1H0L1; by sequence model)
- Methylocella silvestris (strain DSM 15510 / CIP 108128 / LMG 27833 / NCIMB 13906 / BL2): argG, Argininosuccinate synthase (B8ESL2; by sequence model)
- Methylococcus capsulatus (strain ATCC 33009 / NCIMB 11132 / Bath): argG, Argininosuccinate synthase (Q609X7; by sequence model)
- Micrococcus luteus (strain ATCC 4698 / DSM 20030 / JCM 1464 / CCM 169 / CCUG 5858 / IAM 1056 / NBRC 3333 / NCIMB 9278 / NCTC 2665 / VKM Ac-2230) (Micrococcus lysodeikticus): argG, Argininosuccinate synthase (C5CAM5; by sequence model)
- Microcystis aeruginosa (strain NIES-843 / IAM M-2473): argG, Argininosuccinate synthase (B0JM14; by sequence model)
- Moorella thermoacetica (strain ATCC 39073 / JCM 9320): argG, Argininosuccinate synthase (Q2RG67; by sequence model)
- Moritella abyssi: argG, Argininosuccinate synthase (Q9K4Y8; by sequence model)
- Moritella profunda: argG, Argininosuccinate synthase (Q9K4Z3; by sequence model)
- Mus musculus (Mouse): Ass1, Argininosuccinate synthase (P16460; by similarity)
- Mycobacterium avium (strain 104): argG, Argininosuccinate synthase (A0QHA8; by sequence model)
- Mycobacterium bovis (strain ATCC BAA-935 / AF2122/97): argG, Argininosuccinate synthase (P63643; by sequence model)
- Mycobacterium bovis (strain BCG / Pasteur 1173P2): argG, Argininosuccinate synthase (A1KJ75; by sequence model)
- Mycobacterium bovis (strain BCG / Tokyo 172 / ATCC 35737 / TMC 1019): argG, Argininosuccinate synthase (C1ANT1; by sequence model)
- Mycobacterium leprae (strain TN): argG, Argininosuccinate synthase (Q9CC10; by sequence model)
- Mycobacterium marinum (strain ATCC BAA-535 / M): argG, Argininosuccinate synthase (B2HR32; by sequence model)
- Mycobacterium sp. (strain JLS): argG, Argininosuccinate synthase (A3Q0T3; by sequence model)
- Mycobacterium sp. (strain KMS): argG, Argininosuccinate synthase (A1UH96; by sequence model)
- Mycobacterium sp. (strain MCS): argG, Argininosuccinate synthase (Q1B7R1; by sequence model)
- Mycobacterium tuberculosis (strain ATCC 25177 / H37Ra): argG, Argininosuccinate synthase (A5U315; by sequence model)
- Mycobacterium tuberculosis (strain ATCC 25618 / H37Rv): argG, Argininosuccinate synthase (P9WPW7; by sequence model)
- Mycobacterium tuberculosis (strain CDC 1551 / Oshkosh): argG, Argininosuccinate synthase (P9WPW6; by sequence model)
- Mycobacterium ulcerans (strain Agy99): argG, Argininosuccinate synthase (A0PP79; by sequence model)
- Mycolicibacterium gilvum (strain PYR-GCK) (Mycobacterium gilvum (strain PYR-GCK)): argG, Argininosuccinate synthase (A4T9W4; by sequence model)
- Mycolicibacterium paratuberculosis (strain ATCC BAA-968 / K-10) (Mycobacterium paratuberculosis): argG, Argininosuccinate synthase (P61525; by sequence model)
- Mycolicibacterium smegmatis (strain ATCC 700084 / mc(2)155) (Mycobacterium smegmatis): argG, Argininosuccinate synthase (A0QYS6; by sequence model)
- Mycolicibacterium vanbaalenii (strain DSM 7251 / JCM 13017 / BCRC 16820 / KCTC 9966 / NRRL B-24157 / PYR-1) (Mycobacterium vanbaalenii): argG, Argininosuccinate synthase (A1TAA6; by sequence model)
- Natronomonas pharaonis (strain ATCC 35678 / DSM 2160 / CIP 103997 / JCM 8858 / NBRC 14720 / NCIMB 2260 / Gabara) (Halobacterium pharaonis): argG, Argininosuccinate synthase (Q3IME2; by sequence model)
- Neisseria gonorrhoeae (strain ATCC 700825 / FA 1090): argG, Argininosuccinate synthase (Q5F5G5; by sequence model)
- Neisseria gonorrhoeae (strain NCCP11945): argG, Argininosuccinate synthase (B4RQS8; by sequence model)
- Neisseria meningitidis serogroup A / serotype 4A (strain DSM 15465 / Z2491): argG, Argininosuccinate synthase (Q9JWM1)
- Neisseria meningitidis serogroup B (strain ATCC BAA-335 / MC58): argG, Argininosuccinate synthase (Q9JXC1)
- Neisseria meningitidis serogroup C (strain 053442): argG, Argininosuccinate synthase (A9M4B1; by sequence model)
- Neisseria meningitidis serogroup C / serotype 2a (strain ATCC 700532 / DSM 15464 / FAM18): argG, Argininosuccinate synthase (A1KWJ8; by sequence model)
- Nitratidesulfovibrio vulgaris (strain ATCC 29579 / DSM 644 / CCUG 34227 / NCIMB 8303 / VKM B-1760 / Hildenborough) (Desulfovibrio vulgaris): argG, Argininosuccinate synthase (P61522; by sequence model)
- Nitratidesulfovibrio vulgaris (strain DP4) (Desulfovibrio vulgaris): argG, Argininosuccinate synthase (A1VEQ0; by sequence model)
- Nitratidesulfovibrio vulgaris (strain DSM 19637 / Miyazaki F) (Desulfovibrio vulgaris): argG, Argininosuccinate synthase (B8DN64; by sequence model)
- Nitratiruptor sp. (strain SB155-2): argG, Argininosuccinate synthase (A6Q3P9; by sequence model)
- Nitrobacter hamburgensis (strain DSM 10229 / NCIMB 13809 / X14): argG, Argininosuccinate synthase (Q1QHE6; by sequence model)
- Nitrobacter winogradskyi (strain ATCC 25391 / DSM 10237 / CIP 104748 / NCIMB 11846 / Nb-255): argG, Argininosuccinate synthase (Q3SNT5; by sequence model)
- Nitrosococcus oceani (strain ATCC 19707 / BCRC 17464 / JCM 30415 / NCIMB 11848 / C-107): argG, Argininosuccinate synthase (Q3J9C8; by sequence model)
- Nitrosomonas europaea (strain ATCC 19718 / CIP 103999 / KCTC 2705 / NBRC 14298): argG, Argininosuccinate synthase (Q82UP5; by sequence model)
- Nitrosomonas eutropha (strain DSM 101675 / C91 / Nm57): argG, Argininosuccinate synthase (Q0AEE4; by sequence model)
- Nitrosospira multiformis (strain ATCC 25196 / NCIMB 11849 / C 71): argG, Argininosuccinate synthase (Q2YA75; by sequence model)
- Nocardia farcinica (strain IFM 10152): argG, Argininosuccinate synthase (Q5YYD3; by sequence model)
- Nocardioides sp. (strain ATCC BAA-499 / JS614): argG, Argininosuccinate synthase (A1SJJ3; by sequence model)
- Nostoc punctiforme (strain ATCC 29133 / PCC 73102): argG, Argininosuccinate synthase (B2J6U2; by sequence model)
- Nostoc sp. (strain PCC 7120 / SAG 25.82 / UTEX 2576): argG, Argininosuccinate synthase (Q8YMX6; by sequence model)
- Novosphingobium aromaticivorans (strain ATCC 700278 / DSM 12444 / CCUG 56034 / CIP 105152 / NBRC 16084 / F199): argG, Argininosuccinate synthase (Q2G933; by sequence model)
- Oceanobacillus iheyensis (strain DSM 14371 / CIP 107618 / JCM 11309 / KCTC 3954 / HTE831): argG, Argininosuccinate synthase (Q8ELT8; by sequence model)
- Oenococcus oeni (strain ATCC BAA-331 / PSU-1): argG, Argininosuccinate synthase (Q04FC0; by sequence model)
- Oleidesulfovibrio alaskensis (strain ATCC BAA-1058 / DSM 17464 / G20) (Desulfovibrio alaskensis): argG, Argininosuccinate synthase (Q30YB8; by sequence model)
- Paenarthrobacter aurescens (strain TC1): argG, Argininosuccinate synthase (A1R591; by sequence model)
- Paraburkholderia phymatum (strain DSM 17167 / CIP 108236 / LMG 21445 / STM815) (Burkholderia phymatum): argG, Argininosuccinate synthase (B2JP23; by sequence model)
- Paraburkholderia phytofirmans (strain DSM 17436 / LMG 22146 / PsJN) (Burkholderia phytofirmans): argG, Argininosuccinate synthase (B2SY63; by sequence model)
- Paraburkholderia xenovorans (strain LB400): argG, Argininosuccinate synthase (Q13UR1; by sequence model)
- Paracidovorax citrulli (strain AAC00-1) (Acidovorax citrulli): argG, Argininosuccinate synthase (A1TNA2; by sequence model)
- Paracoccus denitrificans (strain Pd 1222): argG, Argininosuccinate synthase (A1AZB7; by sequence model)
- Parafrankia sp. (strain EAN1pec): argG, Argininosuccinate synthase (A8LE46; by sequence model)
- Paramagnetospirillum magneticum (strain ATCC 700264 / AMB-1) (Magnetospirillum magneticum): argG, Argininosuccinate synthase (Q2W896; by sequence model)
- Parasynechococcus marenigrum (strain WH8102): argG, Argininosuccinate synthase (Q7U3B9; by sequence model)
- Parvibaculum lavamentivorans (strain DS-1 / DSM 13023 / NCIMB 13966): argG, Argininosuccinate synthase (A7HSW4; by sequence model)
- Pasteurella multocida (strain Pm70): argG, Argininosuccinate synthase (P57877)
- Pectobacterium atrosepticum (strain SCRI 1043 / ATCC BAA-672) (Erwinia carotovora subsp. atroseptica): argG, Argininosuccinate synthase (Q6DAZ8; by sequence model)
- Pectobacterium carotovorum subsp. carotovorum (strain PC1): argG, Argininosuccinate synthase (C6DIG9; by sequence model)
- Pectobacterium parmentieri: argG, Argininosuccinate synthase (P55744; by sequence model)
- Pelagibacter ubique (strain HTCC1062): argG, Argininosuccinate synthase (Q4FNX4; by sequence model)
- Pelobacter propionicus (strain DSM 2379 / NBRC 103807 / OttBd1): argG, Argininosuccinate synthase (A1ATU4; by sequence model)
- Pelodictyon phaeoclathratiforme (strain DSM 5477 / BU-1): argG, Argininosuccinate synthase (B4S9U5; by sequence model)
- Pelotomaculum thermopropionicum (strain DSM 13744 / JCM 10971 / SI): argG, Argininosuccinate synthase (A5D510; by sequence model)
- Photobacterium profundum (strain SS9): argG, Argininosuccinate synthase (Q6LVG8; by sequence model)
- Photorhabdus laumondii subsp. laumondii (strain DSM 15139 / CIP 105565 / TT01) (Photorhabdus luminescens subsp. laumondii): argG, Argininosuccinate synthase (Q7MYD8; by sequence model)
- Picosynechococcus sp. (strain ATCC 27264 / PCC 7002 / PR-6) (Agmenellum quadruplicatum): argG, Argininosuccinate synthase (B1XN65; by sequence model)
- Picrophilus torridus (strain ATCC 700027 / DSM 9790 / JCM 10055 / NBRC 100828 / KAW 2/3): argG, Argininosuccinate synthase (Q6L1N7; by sequence model)
- Polaromonas naphthalenivorans (strain CJ2): argG, Argininosuccinate synthase (A1VL71; by sequence model)
- Polaromonas sp. (strain JS666 / ATCC BAA-500): argG, Argininosuccinate synthase (Q12D55; by sequence model)
- Polynucleobacter asymbioticus (strain DSM 18221 / CIP 109841 / QLW-P1DMWA-1) (Polynucleobacter necessarius subsp. asymbioticus): argG, Argininosuccinate synthase (A4SZQ2; by sequence model)
- Polynucleobacter necessarius subsp. necessarius (strain STIR1): argG, Argininosuccinate synthase (B1XRS6; by sequence model)
- Prochlorococcus marinus (strain AS9601): argG, Argininosuccinate synthase (A2BTT9; by sequence model)
